Pex10 (MGI:MGI:2684988)
Organism: Mus musculus
Type: Gene Ontology causal activity model

Other statements:
- Pex10 (located in peroxisome) [GO_REF:0000008]